Organism: Saccharomyces cerevisiae S288C
Source: Gene Ontology annotations (SGD)

Repressed targets (1):
- RAS2 (S000005042), Ras family GTPase RAS2: target of GTPase inhibitor activity, direct assay, PMID 12832483

Protein: ERI1
Regulator gene: S000028423, Eri1p
